Pathway: CMP-3-deoxy-D-manno-octulosonate biosynthesis
Organism: Yersinia pseudotuberculosis serotype IB (strain PB1/+)

Class: Nucleotide-sugar biosynthesis

Sub-pathway: CMP-3-deoxy-D-manno-octulosonate from 3-deoxy-D-manno-octulosonate and CTP
Step 1 of 1: 3-deoxy-manno-octulosonate cytidylyltransferase, gene kdsB (YPTS_1527), UniProt B2KA34, EC 2.7.7.38
  3-deoxy-alpha-D-manno-oct-2-ulosonate + CTP = CMP-3-deoxy-beta-D-manno-octulosonate + diphosphate [RHEA:23448]
  Location: Cytoplasm
  Evidence for the pathway: by sequence model
